Organism: Bordetella petrii (strain ATCC BAA-461 / DSM 12804 / CCUG 43448 / CIP 107267 / Se-1111R)

Member: Anhydro-N-acetylmuramic acid kinase, gene anmK (Bpet0610), UniProt A9I280, EC 2.7.1.170
  1,6-anhydro-N-acetyl-beta-muramate + ATP + H2O = N-acetyl-D-muramate 6-phosphate + ADP + H(+) [RHEA:24952]
  Evidence for the pathway: by sequence model

Pathway: peptidoglycan recycling (cell wall biogenesis) in Bordetella petrii (strain ATCC BAA-461 / DSM 12804 / CCUG 43448 / CIP 107267 / Se-1111R).
